cpsG, phosphomannomutase (Escherichia coli K-12)

Lipid-related gene in the LIPID MAPS Proteome Database (LMP007756). Gene ID 946574. UniProt P24175.

Synonyms: ECK2042; JW2033; manB; rfbK
Catalytic Activity: Alpha-D-mannose 1-phosphate = D-mannose 6- phosphate.
Cofactor: Name=Mg(2+); Xref=ChEBI:CHEBI:18420; Evidence={ECO:0000250}; Note=Binds 1 Mg(2+) ion per subunit. {ECO:0000250};
Function: Involved in the biosynthesis of the capsular polysaccharide colanic acid.
Pathway: Nucleotide-sugar biosynthesis; GDP-alpha-D-mannose biosynthesis; alpha-D-mannose 1-phosphate from D-fructose 6- phosphate: step 2/2.
Similarity: Belongs to the phosphohexose mutase family. {ECO:0000305}.
KEGG pathways: Amino sugar and nucleotide sugar metabolism; Biosynthesis of secondary metabolites; Fructose and mannose metabolism; Metabolic pathways
BioCyc pathways: colanic acid building blocks biosynthesis; GDP-mannose biosynthesis; superpathway of GDP-mannose-derived O-antigen building blocks biosynthesis
GO function: magnesium ion binding (IEA); phosphomannomutase activity (IEA)
GO process: GDP-mannose biosynthetic process (IGI); lipopolysaccharide biosynthetic process (IEA)
GO component: cytosol (IBA)
Domains: A-D-PHexomutase_C; A-D-PHexomutase_CS; A-D-PHexomutase_a/b/a-I; A-D-PHexomutase_a/b/a-I/II/III; A-D-PHexomutase_a/b/a-II; A-D-PHexomutase_a/b/a-III; Alpha-D-phosphohexomutase_SF